EC 4.2.1.87: octopamine dehydratase (BRENDA)
Reaction: 1-(4-hydroxyphenyl)-2-aminoethanol = (4-hydroxyphenyl)acetaldehyde + NH3
Class: Lyases > Carbon-oxygen lyases > Hydro-lyases
Synonyms: dehydratase, octopamine, OCAH, octopamine hydrolyase
MetaCyc pathways: aromatic biogenic amine degradation (bacteria)

Protein:
- Pseudomonas aeruginosa [Cuskey 1987]

Natural substrates and products:
- octopamine -> (4-hydroxyphenyl)acetaldehyde + NH3 + H2O (initial catabolism of octopamine); Pseudomonas aeruginosa [Cuskey 1987]

Substrates and products:
- not: phenethylamines, e.g. tyramine and dopamine; Pseudomonas aeruginosa [Cuskey 1987]
- norepinephrine -> ?; Pseudomonas aeruginosa [Cuskey 1987]
- octopamine -> (4-hydroxyphenyl)acetaldehyde + NH3 + H2O (i.e. 1-(4-hydroxyphenyl)-2-aminoethanol, oxygen-independent reaction, proposed mechanism: dehydration to an enamine and hydrolysis to an aldehyde and NH3); Pseudomonas aeruginosa [Cuskey 1987]

Activators (+):
- enzyme is only induced by growth with phenethanolamines; Pseudomonas aeruginosa [Cuskey 1987]

Localisation:
- soluble; Pseudomonas aeruginosa [Cuskey 1987]

pH optimum:
- 7.5 (assay at); Pseudomonas aeruginosa [Cuskey 1987]

References:
[Cuskey 1987] Cuskey, S.M.; Peccoraro, V.; Olsen, R.H. Initial catabolism of aromatic biogenic amines by Pseudomonas aeruginosa PAO: pathway description, mapping of mutations, and cloning of essential genes (1987), J. Bacteriol., 169, 2398-2404.